illudin S
organism not stated, Comparative Toxicogenomics Database, MeSH C008105

Effects on cell and tissue processes:
- illudin S results in decreased DNA biosynthetic process (PMID 21848340)
- illudin S results in decreased negative regulation of mitotic cell cycle (PMID 21848340)
